Reaction catalysed:
- 3-dimethylallyl-4-hydroxymandelate + O2 = 3-dimethylallyl-4-hydroxybenzoate + CO2 + H2O
Rhea reactions: 3-dimethylallyl-4-hydroxymandelate + O2 = 3-dimethylallyl-4-hydroxybenzoate + CO2 + H2O (RHEA:52912)
Cofactors recorded on its proteins: Fe(2+) (1)
Pathways recorded on its proteins:
- Antibiotic biosynthesis (1)

Swiss-Prot proteins (1 in 1 organisms):
- Streptomyces roseochromogenus subsp. oscitans: cloR (Q8GHB1)

This is EC 1.13.12.23, 4-hydroxy-3-prenylbenzoate synthase.
Class: Oxidoreductases (EC 1.-.-.-) > Acting on single donors with incorporation of molecular oxygen (oxygenases). The oxygen incorporated need not be derived from O2 (EC 1.13.-.-) > With incorporation of one atom of oxygen (internal monooxygenases or internal mixed function oxidases) (EC 1.13.12.-)
Comments:
- Isolated from the bacterium Streptomyces roseochromogenes DS 12976.
- A bifunctional enzyme involved in clorobiocin biosynthesis that also catalyzes the activity of EC 1.13.11.83.
